Reaction: 2,4-dichlorophenol + a reduced two electron carrier = 4-chlorophenol + chloride + Acceptor
Not balanced or not checked.

The same reaction in each source database:
- MetaCyc: 4-chlorophenol + chloride + an oxidized electron carrier + H+ <= 2,4-dichlorophenol + a reduced two electron carrier
- ModelSEED: 2,4-Dichlorophenol + Donor-H2 = H+ + Cl- + p-Chlorophenol + Acceptor

Names: RXN-10116.c
EC numbers: 1.21.99.M3; 1.97.1.-
Source identifiers: MetaCyc RXN-10116, ModelSEED rxn20867
MetaNetX MNXR116333
